Exosomal microRNAs (exoMIRs): micromolecules with macro impact in oral cancer
Exosomal microRNAs (exoMIRs): micromolecules with macro impact in oral cancer. Rajib Dhar, et al. 3 Biotech. 2022 Jul;12(7):155. PMC9234016, F1

Biosynthesis of miRNA and its incorporation into exosomes. (1) Primary miRNA (Pri-mRNA) synthesis occurs in nucleus via transcription process and involvement of DNA polymerase II/III. (2) Pri-miRNA to precursor mRNA (Pre-miRNA) conversion by nuclear complex of DGCR8 and Drosha. (3) Exportin 5 transports Pre-miRNA from the nucleus to the cytoplasm. (4) Cytoplasmic Dicer complex modifies pre-miRNA converting it to double-stranded miRNA. Mature miRNA packaging by (5.a) nSMase2 pathway (5.b) hnRNP-dependent pathway in which the hnRNPA2B1 protein identifies the GGAG sequence of 3’ end of miRNA and plays a role in miRNA packaging in exosomes. (5.c) 3’ end sequence dependent pathway which provides the guidance for miRNA sorting in exosomes. (5.d) miRNA-induced silencing complex (miRISC) contain miRNA, GW182, Argonaute 2(Ago2), and miRNA targeted mRNA; this complex destabilizes and suppresses the translation of miRNA. (6) All pathways (5.a, 5.b, 5.c and 5.d) assist in packaging of miRNA into multivesicular bodies (MVBs) and miRNA containing exosomes are released from MVBs.

Automatic matches of the figure's words to Homo sapiens gene names (unchecked): AGO2
